cytochrome P450 family 2 subfamily C18
KEGG ortholog K17720
Symbol: CYP2C18
EC: 1.14.14.1

Reactions catalysed:
  Retinoate + [Reduced NADPH---hemoprotein reductase] + Oxygen <=> all-trans-18-Hydroxyretinoic acid + [Oxidized NADPH---hemoprotein reductase] + H2O (R08390)
  Retinoate + [Reduced NADPH---hemoprotein reductase] + Oxygen <=> all-trans-4-Hydroxyretinoic acid + [Oxidized NADPH---hemoprotein reductase] + H2O (R08392)

Pathways:
  Retinol metabolism (map00830)
  Metabolic pathways (map01100)
  Serotonergic synapse (map04726)
  Chemical carcinogenesis - DNA adducts (map05204)

Functional classification:
  KEGG Orthology (KO) > Brite Hierarchies > Protein families: metabolism > Cytochrome P450
  Enzymes > 1. Oxidoreductases > 1.14  Acting on paired donors, with incorporation or reduction of molecular oxygen > 1.14.14  With reduced flavin or flavoprotein as one donor, and incorporation of one atom of oxygen into the other donor > 1.14.14.1  unspecific monooxygenase
  Cytochrome P450 > Cytochrome P450, animal type > CYP2 family

Genes in model organisms:
  Homo sapiens (human): CYP2C18

References:
  Romkes M et al. Cloning and expression of complementary DNAs for multiple members of the human cytochrome P450IIC subfamily. Biochemistry 30:3247-55 (1991) PMID:2009263
